Glycan: (Gal)3 (GlcNAc)5 (LFuc)1 (Man)3 (Asn)1
KEGG glycan G04129

## Properties
  Mass: 2135 (Asn)
  Composition: (Gal)3 (GlcNAc)5 (LFuc)1 (Man)3 (Asn)1

## Cross-references
  CCSD
  GlyTouCan: G70800WO
  JCGGDB: JCGG-STR020325
